Decreased, oxygen binding capacity by hemocyanin
Key event 2074, AOP-Wiki

Level of organisation: Molecular
Upstream events: increase oxidation of the di-copper moiety of the hemocyanin active site
Downstream events: Increase, hemocyanin mRNA

Part of:
- Energy deposition from internalized Ra-226 decay lower oxygen binding capacity of hemocyanin (AOP 473, as key event)